Reaction: H2O + Syringin <-> D-Glucose + Sinapyl alcohol (SABIO-RK)
Pathways: Phenylpropanoid biosynthesis
KEGG Reaction: R03604
MetaNetX Reaction: MNXR148256

Arabidopsis thaliana: beta-glucosidase (EC 3.2.1.21), BGLU45 (O80689). Source: Arabidopsis thaliana beta-Glucosidases BGLU45 and BGLU46 hydrolyse monolignol glucosides (PMID 16814332).
  - Syringin + H2O => D-Glucose + Sinapyl alcohol; tissue shoot; recombinant; pH 5.5, 30 °C; concentration(Syringin) 0 to 0.01 M, specific enz. activity 7.2e-05 katal g^-1, Km(Syringin) 0.0051 M
Arabidopsis thaliana: beta-glucosidase (EC 3.2.1.21), BGLU46 (O80690). Source: Arabidopsis thaliana beta-Glucosidases BGLU45 and BGLU46 hydrolyse monolignol glucosides (PMID 16814332).
  - H2O + Syringin => Sinapyl alcohol + D-Glucose; tissue shoot
  values for wildtype BGLU45, pH 5.5, 30.0 °C: Km(Syringin) 0.0051 M